Relations of Homo sapiens BIRC5 in Comparative Toxicogenomics Database, through Pathway Commons
This database curates links between chemicals and genes. Its gene-to-gene pairs are inferred by rule, often only because both genes are linked to the same chemical, so the cited papers may not show a direct effect.

BIRC5 catalyses a step that precedes the step catalysed by F2 [PMID 2030746, 32497533, 35288162]; GJA1 [PMID 17687502, 32497533]; INS [PMID 32497533]; OAS1 [PMID 15732009, 32497533]; PANX1 [PMID 19213873, 32497533].
BIRC5 changes the state of CASP3 [PMID 36623716, 36807944]; PARP1 [PMID 36623716]; PTK2 [PMID 16497974, 17466271].
BIRC5 controls expression of CCNB1 [PMID 29541389]; CDK1 [PMID 29541389]; MCL1 [PMID 31837377]; STAT3 [PMID 17401459].
BIRC5 controls production of ATP [PMID 32497533].
BIRC5 has its expression controlled by APEX1 [PMID 17013835]; BBC3 [PMID 35022897]; BHLHE40 [PMID 22796345]; CALCA; CDK1 [PMID 16818634]; CTNNB1 [PMID 23333577]; EGFR [PMID 36807944]; ELAVL1 [PMID 31837377]; FLT3 [PMID 16473406]; FOXO3; GH1 [PMID 23851143]; HIF1A [PMID 16628086]; IGF1; IL6; INS [PMID 28628672]; ITGB1 [PMID 16628086]; MCL1 [PMID 31837377]; MET [PMID 22729845]; MTOR [PMID 28947240]; NOG [PMID 27188386]; NR4A1 [PMID 20660371]; PDCD5 [PMID 20693715]; PKM [PMID 21601561]; RELA [PMID 22706169]; RNF34 [PMID 16596200].
BIRC5 has its expression controlled by STAT3 [PMID 7898939, 9874564, 10867011, 11120780, 11404481, 12600988 and 17 more]; TNF [PMID 16211219]; TNFSF10 [PMID 17410615, 18483385, 19643600, 21252285]; TP53 [PMID 11714700, 19363521, 20803015, 21605570, 22706169]; XAF1 [PMID 28122345]; XPA [PMID 18585952].
BIRC5 has its state changed by ABCB1 [PMID 15112361, 15861398, 17124180, 18377872]; ABCG2 [PMID 17124180, 19232821]; AKR1B1 [PMID 17124180, 37257577]; AKT1 [PMID 36807944]; AQP7 [PMID 11972053, 32406909]; AQP9 [PMID 11972053, 19341753, 32406909]; AS3MT [PMID 28537708, 32406909]; BCHE [PMID 26088127, 30080993]; CTSL [PMID 23968587, 32406909]; CYP2A6 [PMID 10616189, 16601104, 26088127]; GSTO1 [PMID 16930657, 32406909]; PNP [PMID 12928150, 19248796, 32406909]; SLC16A1 [PMID 17976262, 19239227, 26088127]; SLC22A1 [PMID 18377872, 24947867]; SLC22A4 [PMID 17124180, 37453608]; SLC22A5 [PMID 17124180, 37453608]; SLC29A4 [PMID 17124180, 37453608]; SLC9A1 [PMID 17124180]; SLCO1A2 [PMID 18377872, 24947867]; SLCO1B1 [PMID 16479312, 18377872, 24947867, 32406909]; SLCO1B3 [PMID 18377872, 24947867]; SLCO2A1 [PMID 18377872, 24947867]; SLCO2B1 [PMID 18377872, 24947867]; SLCO5A1 [PMID 18377872, 24947867].
BIRC5 is affected by (+)-Tetrandrine [PMID 18495333]; (-)-anisomycin [PMID 23872705]; (-)-epigallocatechin 3-gallate [PMID 25922640]; (-)-gambogic acid [PMID 25824409]; (-)-noscapine [PMID 20674069, 22848370]; (20R)-protopanaxadiol [PMID 31805304]; (20S)-ginsenoside Rg3 [PMID 19778801]; (S)-naringenin [PMID 36235125]; 1'-acetoxychavicol acetate [PMID 15905586]; 17beta-estradiol [PMID 16474171, 16705744, 18310284, 19167446, 19426747, 21826169 and 5 more]; 2,3-dimethoxynaphthalene-1,4-dione [PMID 19031421]; 2-(2-amino-3-methoxyphenyl)chromen-4-one [PMID 18377872, 18710790, 19747539]; 2-Hydroxy-6-(8,11,14-pentadecatrienyl)benzoic acid [PMID 18349320]; 2-methylcholine [PMID 21179406]; 2-trans,6-trans,10-trans-geranylgeranyl diphosphate [PMID 17472962]; 3,3'-diindolylmethane [PMID 22290291]; 3-isobutyl-1-methyl-7H-xanthine [PMID 28628672]; 3-methyladenine [PMID 31837377]; 4'-epidoxorubicin [PMID 35872041]; 4,4'-sulfonyldiphenol [PMID 27685785, 28628672, 33312107]; 4-(N-nitrosomethylamino)-1-(3-pyridyl)butan-1-one [PMID 21776270]; 4-phenylbutyric acid [PMID 30481203]; 5-aza-2'-deoxycytidine [PMID 18636160, 18718068, 19363521]; 5-fluorouracil [PMID 15109396, 16596200, 16709241, 16929163, 17399942, 28599477 and 1 more]; Antrocin [PMID 21158420].
BIRC5 is affected by Arsenic [PMID 19962721]; Arsenic Trioxide [PMID 15587394, 16328441, 16638212, 17869043, 18088464, 18281123 and 27 more]; BKM120 [PMID 30316766, 31539632]; Berbamine [PMID 17531122, 19960011]; Bisphenol B [PMID 32387340]; CH-223191 [PMID 28655636]; Cinobufagin [PMID 23164673]; Cirsimarin [PMID 35710092]; Copper [PMID 20971185, 30911355]; Dasatinib [PMID 20579391]; Delta(9)-tetrahydrocannabinol [PMID 16818634]; Destruxin B [PMID 22465936, 24434019]; Diallyl sulfide [PMID 17647244]; Docetaxel [PMID 17035597]; Eicosapentaenoic Acid [PMID 28920465]; Enterolactone [PMID 19167446]; Evodiamine [PMID 15710601]; Gamabufogenin [PMID 31610157]; Hexamethonium [PMID 16601104]; Jatrorrhizine; L-ascorbic acid [PMID 21919647]; LCL161 [PMID 32497533]; LY294002 [PMID 15065019, 16222118, 17472962, 17548900, 18606715, 19211844 and 3 more]; Licochalcone A [PMID 30055311]; Licochalcone B [PMID 24384411].
BIRC5 is affected by ML-7 [PMID 18710790]; N-Nitrosopyrrolidine [PMID 32234424]; N-[2-(4-bromocinnamylamino)ethyl]isoquinoline-5-sulfonamide [PMID 18377872]; N-acetyl-L-cysteine [PMID 21741372, 23711929, 25034532, 31837377, 34599545]; N-benzyloxycarbonyl-L-leucyl-L-leucyl-L-leucinal [PMID 16328441, 17510429, 17548900, 19812371, 19939880, 20708607 and 2 more]; N-methyl-4-phenylpyridinium [PMID 24810058]; N-nitrosodiethylamine [PMID 21776270]; Nicotine [PMID 16601104, 19896492, 20727180, 21267677]; Piplartine [PMID 35085581]; Rebamipide [PMID 15993841]; Resveratrol [PMID 15763656, 15837718, 16081268, 16373707, 17007014, 17164350 and 29 more]; Rosiglitazone [PMID 19467017, 19731824]; SB 203580 [PMID 16328441, 18025287, 21165580, 21594580, 25824409]; SB-202190 [PMID 14988404, 20708607, 31837377]; SC560 [PMID 16391822, 17270149]; Salinomycin [PMID 30273566]; Selenium [PMID 27920530]; Tanshinone I [PMID 21165580]; Tomentosin [PMID 17919456]; U0126 [PMID 21594580, 22706169]; Vitamin E [PMID 24664296]; Zinc deficiency [PMID 22171008]; acetylleucyl-leucyl-norleucinal [PMID 29974605]; acetylsalicylic acid [PMID 11906190, 17342322, 17848598, 18483385]; aflatoxin B1 [PMID 20106945].
BIRC5 is affected by all-trans-retinoic acid [PMID 16135400, 16574167, 17701358, 18098270, 18304466, 19467017 and 5 more]; alvocidib [PMID 12517783, 12517802, 16012789, 16820931, 20206141]; andrographolide [PMID 23845849]; anthra[1,9-cd]pyrazol-6(2H)-one [PMID 16328441, 19747539, 21594580, 22706169]; antimycin A [PMID 33512557]; aprepitant [PMID 30145367]; arsenite(3-) [PMID 18585952, 18929588, 32406909]; atrazine [PMID 22378314]; azadirachtin A [PMID 20429769]; azathioprine [PMID 22623647]; baicalein [PMID 18025287]; belinostat [PMID 19606018]; benzo[a]pyrene [PMID 15034205, 17942131, 20064835, 21569818, 21632981, 22228805 and 3 more]; benzo[a]pyrene diol epoxide I [PMID 19150397, 20382639]; benzo[b]fluoranthene [PMID 21776270]; benzoic acid [PMID 26088127]; berberine; betulin [PMID 26540049]; betulinic acid [PMID 16077934, 26540049, 30136359]; bexarotene [PMID 19067706]; bicalutamide [PMID 15638997]; bis(2-chloroethyl) sulfide [PMID 25102026]; bisphenol A [PMID 16474171, 18180321, 19270784, 21826169, 25181051, 27561114 and 11 more]; bortezomib [PMID 16373703, 17510429, 17898295, 18223231, 18451165, 18850583 and 3 more]; butan-1-ol [PMID 29432896].
BIRC5 is affected by cadmium atom [PMID 21605570]; calcitriol [PMID 21592394]; camptothecin [PMID 16061681, 24726431, 30581319]; cannabidiol [PMID 30096889]; cantharidin [PMID 16117893]; capillarisin [PMID 24333736]; capsaicin [PMID 17505005, 19002586, 19939880]; carboxy-PTIO [PMID 35985571]; celastrol [PMID 17010675]; celecoxib [PMID 16004971, 16123214, 16707021, 17270149, 17342322, 17466271 and 2 more]; chelator [PMID 30911355]; chlorambucil [PMID 17476690]; chloroquine [PMID 27823620]; chlorpromazine [PMID 15924885, 30703373]; chrysazin [PMID 21126053]; ciclopirox [PMID 19589922]; ciglitazone [PMID 17940898]; cisplatin [PMID 11911975, 14988404, 15970709, 15981204, 16082193, 17399942 and 10 more]; cobalt dichloride [PMID 19320972, 19376846]; copper(II) sulfate [PMID 19549813]; cordycepin [PMID 33948356]; corosolic acid [PMID 28506699]; coumarin [PMID 32578917]; coumarins [PMID 25231984]; coumestrol [PMID 19167446].
BIRC5 is affected by crizotinib [PMID 22729845]; crocin-1 [PMID 32886819]; curcumin [PMID 16023083, 17596214, 17671737, 18593936, 19235267, 19372569 and 6 more]; cyclosporin A [PMID 17942131, 20106945, 21632981, 25562108]; dacarbazine [PMID 15577328]; dactolisib [PMID 22729845]; daunorubicin [PMID 16638212, 21362215, 21720514, 27780733]; decabromodiphenyl ether [PMID 26206603]; deguelin [PMID 17035597, 18593368, 21472727, 33512557]; demethoxycurcumin [PMID 34291863]; dexamethasone [PMID 20693715, 21244764, 28628672]; diallyl disulfide [PMID 17647244]; diallyl trisulfide [PMID 21411500, 23754639, 34995734]; diazene [PMID 16061352]; diazinon [PMID 27920530]; dibutyl phthalate [PMID 17361019, 17379624, 21266533, 28973377, 36828243]; digitoxin [PMID 22037315]; dihydromyricetin [PMID 36807944]; dimethylarsinic acid [PMID 32474354]; dioscin [PMID 29990575]; dioxygen [PMID 19825857, 22711276, 23452621, 26540049, 27103661]; dorsomorphin [PMID 27188386]; doxorubicin [PMID 11911975, 12517802, 16086872, 16108013, 17035597, 17124180 and 13 more]; emodin [PMID 23848338]; endosulfan [PMID 26714676, 29705383, 30090376].
BIRC5 is affected by enzalutamide [PMID 25970160]; enzyme inhibitor [PMID 29541389]; epoxomicin [PMID 17510429, 18483385]; erlotinib hydrochloride [PMID 25895606, 29274334, 30136359]; etacrynic acid [PMID 23082001]; etodolac [PMID 16004971, 16046235, 16104877]; etoposide [PMID 19426747]; everolimus [PMID 21601561, 28711525, 28947240]; fangchinoline [PMID 28754437]; farnesyl pyrophosphate [PMID 17472962]; fenhexamid [PMID 33484789]; fenpyroximate [PMID 33512557]; fisetin [PMID 21216935]; fluoride salt [PMID 19962721]; folic acid [PMID 28639913, 30581319, 36354958]; fucoidan [PMID 16201850]; fulvestrant [PMID 19016759, 21980073, 33484789]; gedunin [PMID 17010675]; gefitinib [PMID 17473213, 28942004, 36807944]; gemcitabine [PMID 16929163, 38000456]; genistein [PMID 16474171, 16705744, 23452621]; geraniol [PMID 27683099]; gingerol [PMID 18030663, 25034532]; gossypol [PMID 35872041]; guggulsterone [PMID 15322087].
BIRC5 is affected by hydrogen peroxide [PMID 20044591, 26519223, 28343997, 33709623]; hydroquinone [PMID 28886972]; hydroxamic acid [PMID 26088127]; hypochlorous acid [PMID 12231548]; imatinib methanesulfonate [PMID 16254145]; indole-3-methanol [PMID 15811958, 16082211]; indometacin [PMID 15248904, 17270149, 17654042, 28628672]; inuviscolide [PMID 17919456]; irinotecan [PMID 15956246, 16373703, 18182997]; isotretinoin [PMID 16135400]; lapatinib [PMID 16091755]; lead(0); leflunomide [PMID 28988120]; leptomycin B [PMID 20803015, 25922640, 28942004]; lithium chloride [PMID 28886972, 35985571]; lonafarnib [PMID 15090542]; lovastatin [PMID 17472962, 18815881]; lucanthone [PMID 21148553]; magnesium oxide [PMID 27920530]; mangiferin [PMID 26996543]; melatonin [PMID 33507000]; memantine [PMID 29226720]; menadione [PMID 20044591]; menaquinone [PMID 29432837]; metformin [PMID 29226720].
BIRC5 is affected by methamphetamine [PMID 25290377]; methoxsalen [PMID 22796345]; methyl methanesulfonate [PMID 30581319]; mifepristone [PMID 21244764]; mitoxantrone [PMID 16638212]; monodansylcadaverine [PMID 16170020]; morin [PMID 28689916]; motexafin gadolinium [PMID 16357179]; navitoclax [PMID 28947240]; nickel atom [PMID 19031421, 20577783, 25583101]; nickel ferrite [PMID 21382431]; nickel sulfate [PMID 21776270]; niclosamide [PMID 24552774, 24736023, 25970160, 28284560, 28500234, 36318118]; nimesulide [PMID 16969492]; nitric oxide [PMID 15126337]; nitroprusside [PMID 14988404]; nocodazole [PMID 16373717]; o-anisidine [PMID 28089782]; ochratoxin A [PMID 27193732]; okadaic acid [PMID 31115591]; olaparib [PMID 25531448]; oleanolic acid [PMID 22678527, 37345903]; oridonin [PMID 31594861]; osimertinib [PMID 36807944]; osthole [PMID 31870840].
BIRC5 is affected by oxaliplatin [PMID 16004971, 16024531, 19147571, 20708607, 25729387]; paclitaxel [PMID 12517802, 14749477, 15970709, 16170024, 16211241, 16373717 and 5 more]; palbociclib [PMID 22869556]; palmatine; palmitoyl glycerol [PMID 37466199]; panobinostat [PMID 30481203]; paracetamol [PMID 17942131, 22230336, 29067470]; perfluorononanoic acid [PMID 32588087]; perfluorooctanoic acid [PMID 36152675, 36326898]; phenylmercury acetate [PMID 26272509, 27188386]; phorbol 13-acetate 12-myristate [PMID 19031421]; phytoestrogen [PMID 18310284]; picoxystrobin [PMID 33512557]; picropodophyllotoxin [PMID 16166596]; pirfenidone [PMID 30481203]; piroxicam [PMID 21858171]; platycodin D [PMID 24641402, 28711525]; poly(I:C) [PMID 21418039]; polychlorobiphenyl [PMID 16474171]; polyphenol [PMID 24021570]; prodigiosin [PMID 19133282]; progesterone [PMID 21795739, 23012394, 23018184]; propanal [PMID 26079696]; propylparaben [PMID 24481588]; puerarin [PMID 20416161].
BIRC5 is affected by pyrethrins [PMID 35321623]; pyrimidifen [PMID 33512557]; pyrrolidine dithiocarbamate [PMID 16139439, 21161674, 29541389]; quercetin [PMID 14988404, 16082193, 17548900, 18377872, 19440933, 19623560 and 6 more]; quercetin 3-O-beta-D-galactopyranoside [PMID 24173369]; raloxifene hydrochloride [PMID 28430601]; reactive oxygen species [PMID 17136320]; reserpine; retinoid [PMID 19067706]; riboflavin [PMID 20848206]; ritonavir [PMID 16174765, 21270666]; romidepsin [PMID 18223231]; rotenone [PMID 33512557]; ruxolitinib [PMID 30012499]; seliciclib [PMID 16230394]; sepantronium [PMID 23918355, 31837377, 32305283]; silibinin [PMID 21969006]; simvastatin [PMID 17277159, 20464445]; sirolimus [PMID 19016759, 19931998, 21601561, 24444656]; sodium arsenite [PMID 14988404, 16497974, 17998272, 20336670, 22706169, 28595984 and 5 more]; sodium fluoride [PMID 28962382]; sorafenib [PMID 18200035, 20473320, 21531053, 21601561, 21750559, 26172295 and 2 more]; spiro compound [PMID 25320076]; stattic [PMID 19153190]; staurosporine [PMID 16225760].
BIRC5 is affected by sulindac [PMID 11906190, 14610217, 17401459, 18156316, 18281123]; sunitinib [PMID 31533062]; syringin [PMID 35580997]; tacrolimus hydrate [PMID 16574167]; tamoxifen [PMID 19931998, 22046442]; temozolomide [PMID 28122345, 31758290]; terameprocol [PMID 15958646]; testosterone [PMID 18030663, 21592394]; tetrachloroethene [PMID 19031421]; thifluzamide [PMID 33512557]; thymoquinone [PMID 31433961, 34605108, 34627931]; titanium dioxide [PMID 23825117]; topotecan [PMID 19812371]; trichloroethene [PMID 34233590]; trichostatin A [PMID 18718068, 19606018, 23770000]; triclosan [PMID 30510588]; troglitazone [PMID 16820965, 17143939, 18407589, 19140230]; tunicamycin [PMID 29453283]; tyrphostin AG 1478 [PMID 29974605]; valproic acid [PMID 21771726, 25979313, 29154799, 30481203]; vemurafenib [PMID 27169980]; venetoclax [PMID 31837377]; vorinostat [PMID 16144943, 17410615, 18156316, 18829489, 19643600, 19875160 and 1 more]; wortmannin [PMID 15065019, 18025287, 23145070]; zearalenone [PMID 28965971].
BIRC5 is affected by zerumbone [PMID 16007145, 36122806]; zinc acetate [PMID 16357179]; zoledronic acid [PMID 19036117, 20349282, 24714768].
BIRC5 is in a complex with DNMT1; E2F1; EHMT2; EP300; G3BP1; HDAC1; RB1; SP1; STAT3; TP53.